TRNA-queuosine biosynthesis in Burkholderia ambifaria (strain ATCC BAA-244 / DSM 16087 / CCUG 44356 / LMG 19182 / AMMD) (Burkholderia cepacia (strain AMMD))

Class: tRNA modification

Member: S-adenosylmethionine:tRNA ribosyltransferase-isomerase, gene queA (Bamb_0613), UniProt Q0BI51, EC 2.4.99.17
  7-aminomethyl-7-carbaguanosine(34) in tRNA + S-adenosyl-L-methionine = epoxyqueuosine(34) in tRNA + adenine + L-methionine + 2 H(+) [RHEA:32155]
  Location: Cytoplasm
  Evidence for the pathway: by sequence model
Member: NADPH-dependent 7-cyano-7-deazaguanine reductase, gene queF (Bamb_2788), UniProt Q0BBX9, EC 1.7.1.13
  7-aminomethyl-7-carbaguanine + 2 NADP(+) = 7-cyano-7-carbaguanine + 2 NADPH + 3 H(+) [RHEA:13409]
  Location: Cytoplasm
  Evidence for the pathway: by sequence model
